kaempferol-3-O-rhamnopyranoside-7-O-rhamnopyranoside (cpd26559) in ModelSEED biochemistry

formula C27H30O14, charge 0, mass 578.0; SMILES C[C@@H]1O[C@@H](Oc2cc(O)c3c(=O)c(O[C@@H]4O[C@@H](C)[C@H](O)[C@@H](O)[C@H]4O)c(-c4ccc(O)cc4)oc3c2)[C@H](O)[C@H](O)[C@H]1O; InChIKey PUPKKEQDLNREIM-QNSQPKOQSA-N

Synonyms: kaempferol-3,7-bis-O-alpha-L-rhamnoside; kaempferol-3-O-alpha-L-rhamnopyranoside-7-O-alpha-L-rhamnopyranoside; kaempferol-3-rhamnoside-7-rhamnoside

MetaCyc CPD1F-462

Formed in:
- dTDP-rhamnose + kaempferol-3-O-rhamnopyranoside <=> dTDP + kaempferol-3-O-rhamnopyranoside-7-O-rhamnopyranoside (rxn26527)
- UDP-L-rhamnose + kaempferol-3-O-rhamnopyranoside <=> UDP + kaempferol-3-O-rhamnopyranoside-7-O-rhamnopyranoside (rxn31011)